Reaction: (9Z)-hexadecenoate (MNXM1107900) + H(+) (MNXM1) + CoA (MNXM727276) = (9Z)-hexadecenoyl-CoA (MNXM1364251) + H2O (WATER)
Mass and charge balanced.
Compounds:
- (9Z)-hexadecenoate (MNXM1107900; chebi:32372), C16H29O2, charge -1, SMILES CCCCCC/C=C\CCCCCCCC(=O)[O-]
- H(+) (MNXM1; mnx:PROTON), H, charge 1, SMILES [H+]
- CoA (MNXM727276; chebi:57287), C21H32N7O16P3S, charge -4, SMILES CC(C)(COP(=O)([O-])OP(=O)([O-])OC[C@H]1O[C@@H](N2C=NC3=C2N=CN=C3N)[C@H](O)[C@@H]1OP(=O)([O-])[O-])[C@@H](O)C(=O)NCCC(=O)NCCS
- (9Z)-hexadecenoyl-CoA (MNXM1364251; chebi:61540), C37H60N7O17P3S, charge -4, SMILES CCCCCC/C=C\CCCCCCCC(=O)SCCNC(=O)CCNC(=O)[C@H](O)C(C)(C)COP(=O)([O-])OP(=O)([O-])OC[C@H]1O[C@@H](N2C=NC3=C2N=CN=C3N)[C@H](O)[C@@H]1OP(=O)([O-])[O-]
- H2O (WATER; mnx:WATER), H2O, charge 0, SMILES [H]O[H]

The same reaction in each source database:
- BiGG: Coenzyme A + H+ + Hexadecenoate (n-C16:1) = H2O H2O + Hexadecenoyl-CoA (n-C16:1CoA)
- MetaCyc: palmitoleoyl-CoA + H2O => H+ + palmitoleate + coenzyme A
- Rhea: (9Z)-hexadecenoyl-CoA + H2O = (9Z)-hexadecenoate + CoA + H(+)
- SABIO-RK: H2O + Palmitoleoyl-CoA = Coenzyme A + Palmitoleic acid
- ModelSEED: H2O + 16:1-delta9-CoA = CoA + H+ + Palmitoleic acid
- VMH: Water + Hexadecenoyl-CoA (n-C16:1CoA) => h + Coenzyme A + Hexadecenoate (n-C16:1)

Names: Fatty-acid-CoA thioesterase (hexadecenoate); RXN-10662.c; palmitoyl-CoA hydrolase; acyl-CoA hydrolase
EC numbers: 3.1.2.-; 3.1.2.2 (palmitoyl-CoA hydrolase); 3.1.2.20 (acyl-CoA hydrolase)
Source identifiers: BiGG FACOAE161, MetaCyc RXN-10662, Rhea 40131, SABIO-RK 6578, ModelSEED rxn21016, VMH HMR_0230
MetaNetX MNXR151192
